A drug group

The drug group described above: Maralixibat
KEGG drug group DG02832

## Members
- D10951  Maralixibat (USAN)
- D10952  Maralixibat chloride (JAN/USAN/INN)  <JP/US>
